Sedoheptulose 1-phosphate (cpd03722) in ModelSEED biochemistry

formula C7H13O10P, charge -2, mass 289.0; SMILES O=C(COP(=O)([O-])[O-])[C@@H](O)[C@H](O)[C@H](O)[C@H](O)CO; InChIKey JPTRNFAYXMBCLJ-SHUUEZRQSA-L

Synonyms: D-sedoheptulose 1-phosphate; altro-Heptulose 1-phosphate

KEGG C06222; MetaCyc CPD-21527

Formed in:
- ATP + Volemulose <=> ADP + H+ + Sedoheptulose 1-phosphate (rxn02703, EC 2.7.1.3)
- ATP + beta-D-Sedoheptulose <=> ADP + H+ + Sedoheptulose 1-phosphate (rxn15430, EC 2.7.1.3)
Consumed in:
- Sedoheptulose 1-phosphate <=> Glycerone-phosphate + D-Erythrose (rxn42184, EC 4.1.2.13)